Organism: Rattus norvegicus
Assembly: Heterodimer

Components:
- Cdk1 (Cyclin-dependent kinase 1, UniProt P39951), 1 copy
- UniProt Q6GX89, 1 copy

EC: 2.7.11.22, 2.7.11.23
Evidence: biological system reconstruction evidence based on orthology evidence used in manual assertion (ECO:0005544)

Complex: Cyclin A2-CDK1 complex
Complex Portal accession: CPX-2064

Contributes to G1 to S and G2 to M cell cycle progression in somatic cells by activating DNA replication and preventing subsequent re-replication. Complex formation enables substrate binding to the kinase, leads to a rearrangement of the catalytic site and exposes Thr-161 of CDK1 for phosphorylation and subsequent activation.

Gene Ontology: G2/M transition of mitotic cell cycle (GO:0000086); cyclin A2-CDK1 complex (GO:0097122); G1/S transition of mitotic cell cycle (GO:0000082)